Organism: Plasmodium falciparum 3D7
Source: Malaria Parasite Metabolic Pathways (MPMP)

Proteins in the map (part 2 of 2):
- PF3D7_1107800: AP2 domain transcription factor, putative
- PF3D7_1108600: endoplasmic reticulum-resident calcium binding protein
- PF3D7_1108700: heat shock protein 40, type ii
- PF3D7_1109900: 60S ribosomal protein L36
- PF3D7_1110400: RNA-binding protein, putative
- PF3D7_1110500: vacuolar protein sorting-associated protein 35, putative
- PF3D7_1110700: actin-like protein, putative
- PF3D7_1113900: mitogen-activated protein kinase 2
- PF3D7_1115200: histone-lysine n-methyltransferase set7
- PF3D7_1116300: peptidyl-prolyl cis-trans isomerase
- PF3D7_1117700: GTP-binding nuclear protein RAN/TC4
- PF3D7_1118500: nucleolar protein 56, putative
- PF3D7_1119000: acyl-CoA-binding protein, putative
- PF3D7_1119300: splicing factor U2AF small subunit, putative
- PF3D7_1119800: alternative splicing factor ASF-1, putative
- PF3D7_1120100: phosphoglycerate mutase, putative
- PF3D7_1121600: parasitophorous vacuole membrane antigen QF 116 exported protein 1 circumsporozoite-related antigen
- PF3D7_1123900: 13 kda ribonucleoprotein-associated protein, putative
- PF3D7_1124400: U6 snRNA-associated Sm-like protein LSm1, putative
- PF3D7_1124700: GrpE protein homolog, mitochondrial, putative
- PF3D7_1124900: 60S ribosomal protein L35, putative
- PF3D7_1125500: small nuclear ribonucleoprotein Sm D1, putative
- PF3D7_1126000: threonine--tRNA ligase
- PF3D7_1126200: 40S ribosomal protein S18, putative
- PF3D7_1126900: small nuclear ribonucleoprotein F, putative
- PF3D7_1127000: protein phosphatase, putative
- PF3D7_1127600: CRAL/TRIO domain-containing protein, putative
- PF3D7_1128200: multiprotein bridging factor type 1, putative
- PF3D7_1129100: parasitophorous vacuolar protein 1
- PF3D7_1129200: 26S proteasome regulatory subunit RPN7, putative
- PF3D7_1129400: RNA (cytosine-C(5))-methyltransferase, putative
- PF3D7_1130100: 60S ribosomal protein L38
- PF3D7_1130200: 60S ribosomal protein P0
- PF3D7_1130400: 26S protease regulatory subunit 6A, putative
- PF3D7_1130700: structural maintenance of chromosomes protein 1, putative
- PF3D7_1132000: ubiquitin-like protein, putative
- PF3D7_1132200: T-complex protein 1 subunit alpha
- PF3D7_1132300: nucleic acid binding protein, putative
- PF3D7_1134000: PfHsp70-3
- PF3D7_1134100: protein disulfide isomerase, putative
- PF3D7_1135100: protein phosphatase PPM8, putative
- PF3D7_1136300: tudor staphylococcal nuclease
- PF3D7_1136500: casein kinase 1
- PF3D7_1137400: UVB-resistance protein UVR8 homologue
- PF3D7_1139300: ap2 domain transcription factor ap2-g5, putative
- PF3D7_1140100: V-type proton ATPase subunit F, putative
- PF3D7_1142500: 60S ribosomal protein L28
- PF3D7_1142600: 60S ribosomal protein L35ae, putative
- PF3D7_1144000: 40S ribosomal protein S21
- PF3D7_1145100: coatomer subunit gamma, putative
- PF3D7_1145400: dynamin-like protein
- PF3D7_1146000: ribosome assembly protein 4, putative
- PF3D7_1146600: ooocyst rupture protein 1, putative
- PF3D7_1201000: Plasmodium exported protein (PHISTb), unknown function
- PF3D7_1202900: high mobility group protein B1
- PF3D7_1203000: origin recognition complex subunit 1
- PF3D7_1203200: signal recognition particle subunit SRP14
- PF3D7_1203700: nucleosome assembly protein
- PF3D7_1203900: ubiquitin-conjugating enzyme E2
- PF3D7_1204300: eukaryotic translation initiation factor 5A
- PF3D7_1205800: high mobility group protein B3, putative
- PF3D7_1206200: eukaryotic translation initiation factor 3 subunit C, putative
- PF3D7_1206700: eukaryotic translation initiation factor 5, putative
- PF3D7_1209200: U6 snRNA-associated Sm-like protein LSm7, putative
- PF3D7_1209300: telomere repeat-binding zinc finger protein, putative
- PF3D7_1211600: lysine-specific histone demethylase 1, putative
- PF3D7_1211700: DNA replication licensing factor MCM5, putative
- PF3D7_1212700: eukaryotic translation initiation factor 3 subunit A, putative
- PF3D7_1212900: bromodomain protein 2, putative
- PF3D7_1213700: DNA-directed RNA polymerases I, II, and III subunit RPABC3, putative
- PF3D7_1213800: prolyl-tRNA synthetase proline--tRNA ligase
- PF3D7_1216200: glycerol-3-phosphate dehydrogenase [NAD+], putative
- PF3D7_1216900: DNA-binding chaperone, putative
- PF3D7_1218300: AP-2 complex subunit mu
- PF3D7_1219100: clathrin heavy chain, putative
- PF3D7_1220300: cell cycle associated protein, putative
- PF3D7_1221000: histone-lysine N-methyltransferase, H3 lysine-4 specific
- PF3D7_1222300: endoplasmin, putative
- PF3D7_1223100: cAMP-dependent protein kinase regulatory subunit
- PF3D7_1224000: GTP cyclohydrolase I
- PF3D7_1224300: polyadenylate-binding protein 1, putative
- PF3D7_1224500: histone chaperone ASF1
- PF3D7_1226600: proliferating cell nuclear antigen 2
- PF3D7_1227600: kinetochore protein SPC24, putative
- PF3D7_1227800: elongator complex protein 3, putative
- PF3D7_1228300: NIMA related kinase 1
- PF3D7_1228600: merozoite surface protein 9
- PF3D7_1229500: T-complex protein 1 subunit gamma
- PF3D7_1232100: 60 kDa chaperonin
- PF3D7_1232200: dihydrolipoyl dehydrogenase, mitochondrial
- PF3D7_1233900: sentrin-specific protease 1
- PF3D7_1234800: splicing factor 3B subunit 3, putative
- PF3D7_1235300: CCR4-NOT transcription complex subunit 4, putative
- PF3D7_1235500: mRNA methyltransferase, putative, METTL14
- PF3D7_1235700: ATP synthase subunit beta, mitochondrial
- PF3D7_1236100: clustered-asparagine-rich protein
- PF3D7_1237600: periodic tryptophan protein 1, putative
- PF3D7_1238100: calcyclin binding protein, putative
- PF3D7_1238600: sphingomyelin phosphodiesterase
- PF3D7_1238800: acyl-CoA synthetase
- PF3D7_1239200: transcription factor with AP2 domain(s)
- PF3D7_1241700: replication factor C subunit 4, putative
- PF3D7_1242800: rab specific GDP dissociation inhibitor
- PF3D7_1243100: zinc finger protein, putative
- PF3D7_1244800: translation machinery-associated protein 46, putative
- PF3D7_1246200: actin I
- PF3D7_1248900: 26S protease regulatory subunit 8, putative
- PF3D7_1250000: rRNA-processing protein fcf2, putative
- PF3D7_1250100: osmiophilic body protein g377
- PF3D7_1251200: coronin
- PF3D7_1252100: rhoptry neck protein 3
- PF3D7_1301700: cx3cl1-binding protein 2, gametocyte exported protein 7, GEXP7
- PF3D7_1302100: gamete antigen 27/25
- PF3D7_1302800: 40S ribosomal protein S7, putative
- PF3D7_1304000: condensin complex subunit 2, putative, caph
- PF3D7_1304900: DNA-directed RNA polymerase II subunit RPB11, putative
- PF3D7_1306400: 26S protease regulatory subunit 10B, putative; 26S proteasome AAA-ATPase subunit RPT4, putative
- PF3D7_1306800: RED-like protein, putative
- PF3D7_1306900: U1 small nuclear ribonucleoprotein A, putative
- PF3D7_1307200: DnaJ protein, putative
- PF3D7_1307800: centrosomal protein cep170, putative
- PF3D7_1308200: carbamoyl phosphate synthetase
- PF3D7_1308300: 40S ribosomal protein S27
- PF3D7_1308900: mRNA-decapping enzyme 2, putative
- PF3D7_1309100: 60S ribosomal protein L24, putative
- PF3D7_1309400: HORMA domain protein, putative
- PF3D7_1309500: H/ACA ribonucleoprotein complex subunit 1, putative
- PF3D7_1311500: 26S protease regulatory subunit 7, putative; 26S proteasome AAA-ATPase subunit RPT1, putative
- PF3D7_1311800: M1-family alanyl aminopeptidase
- PF3D7_1311900: V-type proton ATPase catalytic subunit A
- PF3D7_1312700: conserved plasmodium protein, unknown function
- PF3D7_1312900: eukaryotic translation initation factor 4 gamma
- PF3D7_1316600: CTP:phosphocholine cytidylyltransferase
- PF3D7_1317100: DNA replication licensing factor MCM4
- PF3D7_1317800: 40S ribosomal protein S19
- PF3D7_1318400: structural maintenance of chromosomes protein 2
- PF3D7_1320500: SNARE protein, putative
- PF3D7_1323100: 60S ribosomal protein L6, putative
- PF3D7_1323200: V-type proton ATPase subunit G, putative
- PF3D7_1323400: 60S ribosomal protein L23
- PF3D7_1324900: L-lactate dehydrogenase
- PF3D7_1325000: U6 snRNA-associated Sm-like protein LSm6, putative
- PF3D7_1325100: phosphoribosylpyrophosphate synthetase
- PF3D7_1327800: ribose-phosphate pyrophosphokinase, putative
- PF3D7_1329300: chromatin assembly factor 1 subunit, putative
- PF3D7_1331700: glutamine--tRNA ligase, putative
- PF3D7_1331800: 60S ribosomal protein L23, putative
- PF3D7_1332400
- PF3D7_1332800: eukaryotic translation initiation factor 6, putative
- PF3D7_1332900: isoleucine--tRNA ligase, putative
- PF3D7_1333000: 20 kDa chaperonin
- PF3D7_1333700: histone H3-like centromeric protein CSE4
- PF3D7_1335100: merozoite surface protein 7
- PF3D7_1338200: 60s ribosomal protein l6, putative
- PF3D7_1338300: elongation factor 1-gamma, putative
- PF3D7_1340600: RNA lariat debranching enzyme, putative
- PF3D7_1341200: 60S ribosomal protein L18, putative
- PF3D7_1341300: 60S ribosomal protein L18-2, putative
- PF3D7_1342000: 40S ribosomal protein S6
- PF3D7_1342600: myosin A
- PF3D7_1344800: aspartate carbamoyltransferase
- PF3D7_1345700: isocitrate dehydrogenase [NADP], mitochondrial
- PF3D7_1347200: nucleoside transporter 1, NT1
- PF3D7_1347500: DNA/RNA-binding protein Alba 4
- PF3D7_1349200: glutamate--tRNA ligase, putative
- PF3D7_1351400: 60S ribosomal protein L17, putative
- PF3D7_1352500: thioredoxin-related protein, putative
- PF3D7_1352700: intron-binding protein aquarius, putative
- PF3D7_1352800: vacuolar fusion protein MON1, putative
- PF3D7_1353100: Plasmodium exported protein, unknown function
- PF3D7_1353200: membrane associated histidine-rich protein 2
- PF3D7_1353900: proteasome subunit alpha type-7, putative
- PF3D7_1355100: DNA replication licensing factor MCM6
- PF3D7_1355700: NLI interacting factor-like phosphatase, putative
- PF3D7_1355800: splicing factor 3B subunit 5, putative
- PF3D7_1356800: serine/threonine protein kinase ark3, putative
- PF3D7_1357000: elongation factor 1-alpha
- PF3D7_1357100: elongation factor 1-alpha
- PF3D7_1357800: T-complex protein 1 subunit delta, tcp-1-delta
- PF3D7_1357900: pyrroline-5-carboxylate reductase, putative
- PF3D7_1358800: 40S ribosomal protein S15
- PF3D7_1359400: Cugbp Elav-like family member 1
- PF3D7_1360100: RNA-binding protein, putative
- PF3D7_1360900: RNA-binding protein, putative
- PF3D7_1361900: proliferating cell nuclear antigen 1
- PF3D7_1362200: RuvB-like helicase 3
- PF3D7_1364800: DNA-directed RNA polymerases I, II, and III subunit RPABC1, putative
- PF3D7_1365900: ubiquitin-60S ribosomal protein L40
- PF3D7_1367600: ribosome biogenesis protein MRT4, putative
- PF3D7_1368100: 26S proteasome regulatory subunit RPN11, putative
- PF3D7_1368200: ABC transporter E family member 1, putative
- PF3D7_1402300: 26S proteasome regulatory subunit RPN6
- PF3D7_1402500: ribosomal protein s27a, putative
- PF3D7_1403900: serine/threonine protein phosphatase cpped1
- PF3D7_1406700: vacuolar protein sorting-associated protein 29
- PF3D7_1407100: rRNA 2'-O-methyltransferase fibrillarin, putative
- PF3D7_1407800: plasmepsin IV
- PF3D7_1408000: plasmepsin II
- PF3D7_1408200: AP2 domain transcription factor AP2-G2
- PF3D7_1408400: FANCJ-like helicase, putative
- PF3D7_1408600: 40S ribosomal protein S8e, putative
- PF3D7_1409800: CUGBP Elav-like family member 2
- PF3D7_1410400: rhoptry-associated protein 1
- PF3D7_1410600: eukaryotic translation initiation factor 2 subunit gamma, putative
- PF3D7_1412500: actin II
- PF3D7_1412800: peptide N-myristoyltransferase glycylpeptide N-tetradecanoyltransferase
- PF3D7_1414300: 60S ribosomal protein L10, putative
- PF3D7_1414800: small nuclear ribonucleoprotein-associated protein B, putative
- PF3D7_1415000: uracil-DNA glycosylase
- PF3D7_1415300: RNA-binding protein Nova-1, putative
- PF3D7_1416500: NADP-specific glutamate dehydrogenase
- PF3D7_1417200: CCR4-NOT transcription complex subunit not1, putative
- PF3D7_1417500: H/ACA ribonucleoprotein complex subunit 4, putative
- PF3D7_1417800: DNA replication licensing factor MCM2
- PF3D7_1419200: thioredoxin-like protein, putative
- PF3D7_1421200: 40S ribosomal protein S25
- PF3D7_1422800: actin-related protein ARP4
- PF3D7_1423200: peptidyl-prolyl cis-trans isomerase
- PF3D7_1423300: serine/threonine protein phosphatase 7
- PF3D7_1424100: 60S ribosomal protein L5, putative
- PF3D7_1424400: 60S ribosomal protein L7-3, putative
- PF3D7_1426000: 60S ribosomal protein L21
- PF3D7_1426100: transcription factor btf3, putative
- PF3D7_1426200: protein arginine N-methyltransferase 1
- PF3D7_1426700: phosphoenolpyruvate carboxylase
- PF3D7_1428300: proliferation-associated protein 2g4, putative
- PF3D7_1431700: 60S ribosomal protein L14, putative
- PF3D7_1434200: calmodulin
- PF3D7_1434300: Hsp70/Hsp90 organizing protein
- PF3D7_1437000: N-acetyltransferase, putative
- PF3D7_1437200: ribonucleoside-diphosphate reductase large subunit, putative
- PF3D7_1437700: succinyl-CoA ligase, putative
- PF3D7_1437900: HSP40, subfamily A
- PF3D7_1438000: eukaryotic translation initiation factor eIF2A, putative
- PF3D7_1438400: metacaspase-2
- PF3D7_1438500: cleavage and polyadenylation specificity factor subunit 3, putative
- PF3D7_1438900: thioredoxin peroxidase 1
- PF3D7_1439800: vesicle-associated membrane protein, putative
- PF3D7_1440500: allantoicase, putative
- PF3D7_1441200: 60S ribosomal protein L1, putative
- PF3D7_1441400: FACT complex subunit SSRP1, putative
- PF3D7_1442300: tRNA import protein tRIP
- PF3D7_1443300: U6 snRNA-associated Sm-like protein LSm5, putative
- PF3D7_1444800: fructose-bisphosphate aldolase
- PF3D7_1445200: ATP-dependent RNA helicase MAK5, putative
- PF3D7_1445600: RNA-binding protein, putative
- PF3D7_1445900: ATP-dependent RNA helicase ddx17
- PF3D7_1446600: centrin-2
- PF3D7_1448500: conserved Plasmodium protein, unknown function
- PF3D7_1449500: AP2 domain transcription factor, putative, AP2-O5
- PF3D7_1450100: signal recognition particle subunit SRP54
- PF3D7_1450400: E3 ubiquitin-protein ligase znf598, putative
- PF3D7_1451100: elongation factor 2
- PF3D7_1453700: co-chaperone p23
- PF3D7_1454700: 6-phosphogluconate dehydrogenase, decarboxylating, putative
- PF3D7_1455500: AP-1 complex subunit gamma, putative
- PF3D7_1456000: AP2 domain transcription factorAP2-HC
- PF3D7_1456800: V-type H(+)-translocating pyrophosphatase, putative, VP1
- PF3D7_1457500: vacuolar protein sorting-associated protein 4
- PF3D7_1459000: ATP-dependent RNA helicase DBP5
- PF3D7_1460300: 60S ribosomal protein L29, putative
- PF3D7_1460700: 60S ribosomal protein L27
- PF3D7_1461300: 40S ribosomal protein S28e, putative
- PF3D7_1461600: splicing factor 3B subunit 2, putative
- PF3D7_1462800: glyceraldehyde-3-phosphate dehydrogenase
- PF3D7_1463200: replication factor C subunit 3, putative
- PF3D7_1464000: YL1 nuclear protein, putative
- PF3D7_1464600: serine/threonine protein phosphatase uis2, putative
- PF3D7_1464700: ATP synthase (C/AC39) subunit, putative
- PF3D7_1464900: ATP-dependent zinc metalloprotease FTSH, putative
- PF3D7_1465900: 40S ribosomal protein S3
- PF3D7_1466300: 26S proteasome regulatory subunit RPN2, putative
- PF3D7_1470600: RAP21
- PF3D7_1471100: exported protein 2
- PF3D7_1471400: diacylglycerol kinase, putative
- PF3D7_1472200: histone deacetylase, putative
- PF3D7_1472900: dihydroorotase, putative
- PF3D7_1473200: DnaJ protein, putative
- PF3D7_1473700: nucleoporin NUP116/NSP116, putative
- PF3D7_1474800: proteasome subunit alpha type-1, putative
- PF3D7_1474900: trailer hitch homolog, putative
- PF3D7_1475600: bromodomain protein 4, putative, bdp4
- PF3D7_1476300: Plasmodium exported protein (PHISTb), unknown function

The pathway described above is: Nuclear proteome (part 2 of 2)
